Relations of Homo sapiens OR2B11 in Comparative Toxicogenomics Database, through Pathway Commons

OR2B11 is affected by Resveratrol [PMID 23557933]; aflatoxin B1 [PMID 27153756]; benzo[a]pyrene [PMID 27901495]; cadmium dichloride [PMID 21457566]; valproic acid [PMID 29154799].